PPIA
Organism: Homo sapiens

Complexes listed under this subunit:
CRK, PPIA [PDB; PDB:2ms4]
SNCA, PPIA [PDB; PDB:6i42]
PPIA, NFE2L2 [PDB; PDB:8hz8]
HT_DM_Cluster526: PPIF, PPIA, ZBTB20 [Compleat; PMID 22036573]
AIF-CYPA-DNA complex: AIFM1, PPIA [CORUM, Compleat; PMID 14716299]
NRAS x2, PPIA x2 [PDB; PDB:9bgd, PDB:9bg0, PDB:8tbi, PDB:9bg8, PDB:9bg3]
PPIA x6 [PDB; PDB:1awv, PDB:1awr, PDB:2rmb, PDB:1awt, PDB:2x2c, PDB:1nmk, PDB:7uxj, PDB:2rma]
KRAS x2, PPIA x2 [PDB; PDB:9bga, PDB:9bfz, PDB:9ct7, PDB:9bg2, PDB:9cta, PDB:9bfv, PDB:9ct8, PDB:9bi2]